MNXR192073: D-galactose:NAD+ 1-oxidoreductase

Reaction: NADH + H(+) + D-galactono-1,4-lactone = D-galactose + NAD(+)
Mass and charge balanced.
Compounds:
- NADH (MNXM10; chebi:57945), C21H27N7O14P2, charge -2, SMILES NC(=O)C1=CN([C@@H]2O[C@H](COP(=O)([O-])OP(=O)([O-])OC[C@H]3O[C@@H](N4C=NC5=C4N=CN=C5N)[C@H](O)[C@@H]3O)[C@@H](O)[C@H]2O)C=CC1
- H(+) (MNXM1; mnx:PROTON), H, charge 1, SMILES [H+]
- D-galactono-1,4-lactone (MNXM3005; chebi:15895), C6H10O6, charge 0, SMILES O=C1O[C@@H]([C@H](O)CO)[C@H](O)[C@H]1O
- D-galactose (MNXM1108176; chebi:4139), C6H12O6, charge 0, SMILES OC[C@H]1OC(O)[C@H](O)[C@@H](O)[C@H]1O
- NAD(+) (MNXM8; chebi:57540), C21H26N7O14P2, charge -1, SMILES NC(=O)C1=CC=C[N+]([C@@H]2O[C@H](COP(=O)([O-])OP(=O)([O-])OC[C@H]3O[C@@H](N4C=NC5=C4N=CN=C5N)[C@H](O)[C@@H]3O)[C@@H](O)[C@H]2O)=C1
EC numbers: 1.1.1.121 (aldose 1-dehydrogenase (NAD(+))); 1.1.1.376 (L-arabinose 1-dehydrogenase [NAD(P)(+)]); 1.1.1.48 (D-galactose 1-dehydrogenase)

The same reaction in each source database:
- KEGG R01094 (D-galactose:NAD+ 1-oxidoreductase): D-Galactose + NAD+ <=> D-Galactono-1,4-lactone + NADH + H+
- MetaCyc GALACTODEHYDROG-RXN: D-galactopyranose + NAD+ => D-galactono-1,4-lactone + NADH + H+
- Rhea 21296: D-galactose + NAD(+) = D-galactono-1,4-lactone + NADH + H(+)
- SABIO-RK 1356: NAD+ + D-Galactose = NADH + H+ + D-Galactono-1,4-lactone
- ModelSEED rxn00810 (D-Galactose:NAD+ 1-oxidoreductase; R01094): NAD + Galactose = NADH + H+ + D-Galactono-1,4-lactone
